Reaction: GMP (MNXM1101285) + alpha-D-glucose 1-phosphate (MNXM1364214) + 2 H(+) (MNXM1) = GDP-alpha-D-glucose (MNXM731345) + H2O (WATER)
Mass and charge balanced.
Compounds:
- GMP (MNXM1101285; chebi:58115), C10H12N5O8P, charge -2, SMILES NC1=NC2=C(N=CN2[C@@H]2O[C@H](COP(=O)([O-])[O-])[C@@H](O)[C@H]2O)C(=O)N1
- alpha-D-glucose 1-phosphate (MNXM1364214; chebi:58601), C6H11O9P, charge -2, SMILES O=P([O-])([O-])O[C@H]1O[C@H](CO)[C@@H](O)[C@H](O)[C@H]1O
- H(+) (MNXM1; mnx:PROTON), H, charge 1, SMILES [H+]
- GDP-alpha-D-glucose (MNXM731345; chebi:62230), C16H23N5O16P2, charge -2, SMILES NC1=NC2=C(N=CN2[C@@H]2O[C@H](COP(=O)([O-])OP(=O)([O-])O[C@H]3O[C@H](CO)[C@@H](O)[C@H](O)[C@H]3O)[C@@H](O)[C@H]2O)C(=O)N1
- H2O (WATER; mnx:WATER), H2O, charge 0, SMILES [H]O[H]

The same reaction in each source database:
- KEGG: GDP-glucose + H2O <=> GMP + D-Glucose 1-phosphate
- Rhea: GDP-alpha-D-glucose + H2O = alpha-D-glucose 1-phosphate + GMP + 2 H(+)
- ModelSEED: H2O + GDP-glucose = 2 H+ + Glucose-1-phosphate + GMP

Names: GDPglucose sugarphosphohydrolase; R01233; ADP-sugar diphosphatase
EC numbers: 3.6.1.-; 3.6.1.21 (ADP-sugar diphosphatase)
Source identifiers: KEGG R01233, Rhea 62176, ModelSEED rxn00919
MetaNetX MNXR147188
